dehydro-L-gulonate decarboxylase
Rhea reaction RHEA:11084

Enzyme classification: EC 4.1.1.34, dehydro-L-gulonate decarboxylase
Equation: 3-dehydro-L-gulonate + H(+) = L-xylulose + CO2
Left side:
- 3-dehydro-L-gulonate: CHEBI:57655; formula C6H9O7, charge -1; SMILES O=C([O-])[C@@H](O)C(=O)[C@H](O)[C@@H](O)CO
- H(+) [hydron]: CHEBI:15378; formula H, charge 1; SMILES [H+]
Right side:
- L-xylulose: CHEBI:17399; formula C5H10O5, charge 0; SMILES O=C(CO)[C@H](O)[C@@H](O)CO
- CO2 [carbon dioxide]: CHEBI:16526; formula CO2, charge 0; SMILES O=C=O
Reaction SMILES (left to right): O=C([O-])[C@@H](O)C(=O)[C@H](O)[C@@H](O)CO.[H+]>>O=C(CO)[C@H](O)[C@@H](O)CO.O=C=O
Status: approved, chemically balanced.
Gene Ontology function: GO:0047842 dehydro-L-gulonate decarboxylase activity
Cross-references: MetaCyc DEHYDRO-L-GULONATE-DECARBOXYLASE-RXN; Reactome R-HSA-5662473.3; KEGG R01905
Comment: Published in: Smiley, J.D. and Ashwell, G. Purification and properties of beta-L-hydroxy acid dehydrogenase. II. Isolation of beta-keto-L-gluconic acid, an intermediate in L-xylulose biosynthesis. J. Biol. Chem. 236 (1961) 357–364.

Enzymes curated in Swiss-Prot (6 proteins, 6 organisms):
- Homo sapiens (Human): BKGD, Beta-keto L-gulonate decarboxylase (Q9H0W9; physiological direction left-to-right; experimental; PMID:40737316)
- Bos taurus (Bovine): C29H11orf54, Beta-keto L-gulonate decarboxylase (Q2HJH3; physiological direction left-to-right; by similarity)
- Mus musculus (Mouse): Bkgd, Beta-keto L-gulonate decarboxylase (Q91V76; physiological direction left-to-right; by similarity)
- Rattus norvegicus (Rat): Bkgd, Beta-keto L-gulonate decarboxylase (Q5U2Q3; physiological direction left-to-right; by similarity)
- Xenopus laevis (African clawed frog): bkgd, Beta-keto L-gulonate decarboxylase (Q6GME2; physiological direction left-to-right; by similarity)
- Xenopus tropicalis (Western clawed frog) (Silurana tropicalis): bkgd, Beta-keto L-gulonate decarboxylase (Q28GJ2; physiological direction left-to-right; by similarity)
